Pathway figure: Focus on the tumor microenvironment: A seedbed for neuroendocrine prostate cancer
Paper: Focus on the tumor microenvironment: A seedbed for neuroendocrine prostate cancer . Hengfeng Zhou, et al. Front Cell Dev Biol. 2022;10:955669. PMC9355504, F1
Automatic matches of the figure's words to Homo sapiens gene names (unchecked): SRRM4, STAT3, REST, MTOR, TGFA, IGF2, SOX2, SPINK1, FOXA2, NANOG, TWIST2, CXCR2, AR

Caption: Role of non-cellular components in the NEPC microenvironment. (1) IL-8 activates NF-κB pathway signaling to increase levels of a series of stem cell transcription factors expression. (2) IL-6 induces neuroendocrine prostate cancer formation by activating STAT3 and MAPK/ERK signaling, and reducing the REST. Besides, IL-8 and IL-6 upregulate HIF-1 via PI3K/AKT/HIF-1α pathway and MAPK/HIF-1α pathway. (3) TGF-β/SMAD2 pathway signaling activates p38 MAPK and then induces neuroendocrine differentiation. (4) endostatin blocks androgen receptor signaling and then promotes the formation of epithelial tumor cells into androgen-independent cells.
